L-isoleucine biosynthesis in Acidovorax ebreus (strain TPSY) (Diaphorobacter sp. (strain TPSY))

Class: Amino-acid biosynthesis

Sub-pathway: L-isoleucine from 2-oxobutanoate
Step 2 of 4: Ketol-acid reductoisomerase (NADP(+)), gene ilvC (Dtpsy_1951), UniProt B9MA35, EC 1.1.1.86
  (2R)-2,3-dihydroxy-3-methylbutanoate + NADP(+) = (2S)-2-acetolactate + NADPH + H(+) [RHEA:22068]
  (2R,3R)-2,3-dihydroxy-3-methylpentanoate + NADP(+) = (S)-2-ethyl-2-hydroxy-3-oxobutanoate + NADPH + H(+) [RHEA:13493]
  Cofactors: Mg(2+)
  Evidence for the pathway: by sequence model
